# OR2A4
Organism: Homo sapiens
Identifier: O95047
Protein name: Olfactory receptor 2A4

Regulation collected from pathway and interaction resources:
1. FOXP3 (Forkhead box protein P3) regulates transcription of OR2A4 [HTRIdb; PMID 20554955]

Intercellular roles and location: cell surface, extracellular, intracellular, plasma membrane, plasma membrane transmembrane, receptor, transmembrane